# Indolidan (USAN/INN)
KEGG drug D04529

Properties:
Formula: C14H15N3O2
Exact mass: 257.1164
Mol weight: 257.29

Efficacy:
Cardiotonic, Phosphodiesterase inhibitor

Targets:
PDE3

Pathways of the targets:
Purine metabolism (hsa00230)
cGMP-PKG signaling pathway (hsa04022)
cAMP signaling pathway (hsa04024)
Apelin signaling pathway (hsa04371)

Interactions:
Drug interaction

Class:
Cardiovascular agent
DG01703  Cardiotonic
DG01758  Pimobendan type cardiotonic
DG01507  Phosphodiesterase III inhibitor
DG01758  Pimobendan type cardiotonic

Classification:
Drug groups > Cardiovascular agent > DG01703  Cardiotonic > DG01758  Pimobendan type cardiotonic
Drug groups > Cardiovascular agent > DG01507  Phosphodiesterase III inhibitor > DG01758  Pimobendan type cardiotonic
Target-based classification of drugs > Enzymes > Hydrolases (EC3) > Phosphodiesterases > PDE3

Cross-references:
CAS: 100643-96-7
PubChem: 47206376
LigandBox: D04529
J-GLOBAL: J326.574I
